Progress in the research of cuproptosis and possible targets for cancer therapy
Progress in the research of cuproptosis and possible targets for cancer therapy. Jiang Wang, et al. World J Clin Oncol. 2023 Sep 24;14(9):324-334. PMC10523190, F1

Effects of excess copper and copper deficiency in cancer. Four copper-related pathways with cancer inhibition effects are described. Elesclomol mediates the entry of Cu2+ into the mitochondria and causes reactive oxygen species accumulation. Flavonoids interfere with copper ion oxidation and reduction, inducing mitochondrial apoptosis pathway activation. Copper diethyldithiocarbamate can inhibit proteasome and result in endoplasmic reticulum stress. Copper deficiency can suppress the proliferation and migration of endothelial cells and the formation of connexin, bridling tumor angiogenesis. TCA: Tricarboxylic acid; ROS: Reactive oxygen species; FDX1: Ferredoxin 1; MTF1: Metallothionein; CTR1: Consolidation tumor ratio-1.

Possible Homo sapiens genes, matched automatically to the figure's text: ATP7A, ATP7B, MTF1, DLST, FDX1, DLAT, PDHA1, DLD, ACY1
